Organism: Homo sapiens
Source: CORUM
Cell line: ciliary epithelial cells
Purification: coimmunoprecipitation
Reference: PMID 32123064

Subunits (2):
- GHRHR (growth hormone releasing hormone receptor): Growth hormone-releasing hormone receptor
- JAK2 (Janus kinase 2): Tyrosine-protein kinase JAK2

Complex: GHRHR-JAK2 complex
Emerging evidence indicates that the receptor for growth-hormone–releasing hormone (GHRH-R) is involved in a wide spectrum of extra pituitary activities, including tumor growth and inflammation. In human ciliary epithelial cells, the expression of the GHRH-R gene is elevated after lipopolysaccharide insult through the phosphorylation of NFkappaB. The activation of GHRH-R stimulates activity of the JAK2/STAT3 pathway, leading to cytokine and chemokine production (PMID: 32123064).
Functions: inflammatory response; G protein-coupled receptor signaling pathway; growth hormone receptor signaling pathway via JAK-STAT; protein tyrosine kinase binding
Drugs: The regulation of STAT3 is mediated through the kinase JAK2 that binds directly to GHRH-R. Blocking of the GHRH-R/JAK2/STAT3 axis with the JAK inhibitor ruxolitinib alleviated partially the LPS-induced acute ocular inflammation by reducing inflammatory cells. The level of GHRH-R was significantly reduced after treatment with ruxolitinib, the phosphorylation of STAT3 induced by LPS was abolished, and expression of proinflammatory mediators regulated by STAT3 was highly suppressed in human ciliary epithelial cells (PMID: 32123064).
